Curated chemical-gene interactions, Comparative Toxicogenomics Database
Organism: Sparus aurata

The compound results in increased expression of protein:
- IL1B, TCRA, TLR9 (PMID 18757214)

Compound: Dichlorodiphenyl Dichloroethylene (MeSH D003633)
